# RAB5C
Type: protein
Organism: Homo sapiens
Identifier: P51148
Protein name: Ras-related protein Rab-5C

Curated causal relations that act on it:
1. LYST (Lysosomal-trafficking regulator) down-regulates the activity of RAB5C by binding.
  Evidence (PMID 33725482; Drosophila melanogaster): Mauve interacts with Rab5, Msps, and gamma-tubulin Mauve/LYST opposes Rab5, which promotes vesicle fusion affecting PCM recruitment